*Lysine Biosynthesis in Trypanosoma cruzi Dm28c
Subsystem of iIS312_Epimastigote, a genome-scale metabolic model of Trypanosoma cruzi Dm28c. It holds 1 reaction and 2 genes.

1. Lysyl-tRNA synthetase (LYSTRS), EC 6.1.1.6
   ATP C10H12N5O13P3 + L-Lysine + TRNA(Lys) -> AMP C10H12N5O7P + L-Lysine-tRNA (Lys) + Diphosphate  (cytosol)
   Genes: TCDM_06264 or TCDM_08178

Genes: TCDM_06264, TCDM_08178